EC 6.3.1.2: glutamine synthetase (BRENDA) (part 3 of 15)
Reaction: ATP + L-glutamate + NH3 = ADP + phosphate + L-glutamine
Subunits in Bacillus subtilis: dodecamer [Berlicki 2008]; x * 50000, about, SDS-PAGE [Fisher 2008]; x * 70000, fusion-protein with SUMO-tag, SDS-PAGE and calculated [Wang 2011]; dodecamer (isozyme GSI-alpha) [Murray 2013]
Molecular weight in Bacillus subtilis: 50000 Da (x * 50000, about, SDS-PAGE) [Fisher 2008]; 70000 Da (x * 70000, fusion-protein with SUMO-tag, SDS-PAGE and calculated) [Wang 2011]; 600000 Da (isozyme GSI-alpha) [Murray 2013]
pH optimum in Bacillus subtilis: 7.5 (assay at) [Hong 2008]; 7 (gamma-glutamylhydroxamate synthetase forward reaction assay at) [Murray 2013]; 7.5 (gamma-glutamylhydroxamate synthetase reverse reaction assay at) [Murray 2013]
Temperature optimum in Bacillus subtilis: 42 °C (assay at) [Hong 2008]
Thermal stability in Bacillus subtilis: 37 °C (1 h, about 60% loss of activity in cell-free extract) [Kimura 1992]
Stability in Bacillus subtilis: EDTA and EGTA stabilize. The combination of substrates, Mn2+, ATP and PMSF [Kimura 1992]; native and oxidized forms of enzyme are both cleaved in the same manner by chymotrypsin. Oxidized enzyme is completely cleaved during the 60 min incubation whereas the native enzyme is not completely digested [Kimura 1992]; inactivation by trypsin, chymotrypsin, or subtilisin follows pseudo-fast order kinetics. In presence of Glu, ATP, and Mn2+ the digestion of the glutamine synthetase by each of the three proteases is retarded completely [Kimura 1991]
Oxidation stability in Bacillus subtilis: enzyme is protected from oxidative modification by either 5 mM Mn2+ or 5 mM Mn2+ plus 5 mM ATP, but not by Mg2+. Oxidative modification induces relatively subtle changes in the dodecameric enzyme molecules, but does not denature the protein [Kimura 1992]; inactivation by metal-catalyzed oxidation [Kimura 1992]
Crystal structure in Bacillus subtilis: purified recombinant detagged apo-enzyme, enzyme-glutamate-AMPPCP complex, and enzyme transition state, hanging drop vapor diffusion, for enzyme-glutamate-AMPPCP crystals: mixing of 40 mg/ml protein at a 1:1 ratio with 40% 4-methyl-2,4-pentanediol and 200 mM MgSO4, and inverting the drop over the reservoir solution containing 15% PEG 8000, 0.1 M HEPES, pH 7.5, and 10 mM MgCl2, for enzyme-L-methionine-S-sulfoximine-phosphate-ADP crystals: mixing of 40 mg/ml protein with 5 mM MgCl2, 5 mM ATP, and 5 mM L-methionine-S-sulfoximine,and combining in a 1:1 ratio with crystallization reagent containing 10% PEG 4000, 0.1 M HEPES, pH 7.5, for apo-enzyme crystals: mixing the protein 40 mg/ml at a 1:1 ratio with 40% 4-methyl-2,4-pentanediol and 200 mM MgSO4 and inverting the drop over the reservoir solution, room temperature, X-ray diffraction structure determination and analysis at 3.1 A, 2.87 A, and 2.58 A resolution, respectively [Murray 2013]
Cloning in Bacillus subtilis: functional overexpression in Escherichia coli BL21 (DE3), expression analysis [Hong 2008]; coupling genetically engineered Bacillus subtilis glutamine synthetase with yeast alcoholic fermentation system using small ubiquitin-related modifier fusion technology SUMO [Wang 2011]; recombinant expression of His-tagged wild-type and mutant enzymes in Escherichia coli [Murray 2013]
Purification in Bacillus subtilis: recombinant His-tagged wild-type and mutant enzymes from Escherichia coli by nickel affinity chromatography, urea treatment, tag cleavage by thrombin, again nickel affinity chromatography to remove the tag, and dialysis [Murray 2013]
Application in Bacillus subtilis: synthesis (high efficiency L-Gln production by coupling genetically engineered Bacillus subtilis glutamine synthetase with yeast alcoholic fermentation system using small ubiquitin-related modifier fusion technology SUMO and 0.1% lactose as inducer. Fusion protein is expressed in totally soluble form in Escherichia coli and can be purified to 90% purity by nickel nitrilo-triacetic acid resin chromatography with a yield of 625 mg per liter fermentation culture. About 121 mg recombinant GS is obtained from 1 l fermentation culture with 96% purity and 23 U/mg activity) [Wang 2011]; drug development (the GSI-alpha-specific regulatory network can be exploited for inhibitor design against Gram-positive pathogens) [Murray 2013]
Names used in Bacillus subtilis: Glutamine synthetase [Hong 2008, Berlicki 2008, Sonenshein 2008, Wray 2008, Fisher 2008, Murray 2013]; GlnR [Wray 2008]; GluA [Murray 2013]

Protein in Rattus norvegicus: studied in [Rowe 1985, Meister 1985, Muriana 1993, Suarez 2002, dos Santos 2006, Goerg 2007, Gebhardt 2007, Eid 2008a, Lo 2008, Matsumoto 2008, Bodzon-Kulakowska 2010, Sun 2011]; male Wistar rats [Bidmon 2008]; male Sprague Dawley rats [Hammer 2008]; Sprague-Dawley rats [Lehmann 2008]; Glul (P09606) [Berlicki 2008]
Reaction and mechanism in Rattus norvegicus: ATP + L-glutamate + NH3 = ADP + phosphate + L-glutamine (reaction mechanism) [Berlicki 2008]
Natural substrates and products in Rattus norvegicus: ATP + glutamate + NH4+ -> ADP + phosphate + L-glutamine (central enzyme of nitrogen metabolism, key enzyme of glutamate metabolism, reduction of local concentrations of glutamate and ammonia) [Suarez 2002]; ATP + L-glutamate + NH3 -> ADP + phosphate + L-glutamine [Eid 2008a, Berlicki 2008]; deficiency in hippocampal glutamine synthetase causes recurrent seizures, even in the absence of classical mesial temporal sclerosis, overview [Eid 2008a]; ATP + L-glutamate + NH3 -> ADP + phosphate + L-glutamine (the astrocyte-specific glutamine synthetase plays a key role in glutamate recycling and gamma-aminobutyric acid metabolism, it is involved in nitrosative stress response in the brain, overview) [Bidmon 2008]; rats with pentylenetetrazole-induced repetitive epileptic seizures show increased heat shock responseand reduced enzyme activity, overview [Bidmon 2008]; ATP + L-glutamate + NH3 -> ADP + phosphate + L-glutamine (the enzyme is involved in development of mesial temporal lobe epilepsy, MTLE) [Hammer 2008]; ATP + L-glutamate + NH3 -> ADP + phosphate + L-glutamine (enzyme regulation involving L-glutamate uptake, Ca2+, and P2X7 receptors, overview) [Lo 2008]; ATP + L-glutamate + NH3 -> ADP + phosphate + L-glutamine (brain injuries are usually associated with an increase in the expression of the glutamate-converting enzyme glutamine synthetase) [Lehmann 2008]; ATP + L-glutamate + NH3 -> ADP + phosphate + L-glutamine (upon tissue damage, the enzyme endogenous GS is released from glial cells in the extracellular space, where it converts glutamate into glutamine, which is a nonneurotoxic amino acid) [Matsumoto 2008]; glutamine synthetase protects the spinal cord against hypoxia-induced and GABA(A) receptor-activated axonal depressions, it may inhibit the depression of CAP amplitudes by blocking GABAA receptors, overview. GS significantly reduces the axonal depression effects of isoguvacine [Matsumoto 2008]
Substrates and products in Rattus norvegicus: ATP + L-Glu + NH4+ -> ADP + phosphate + L-Gln [Rowe 1985, Muriana 1993, dos Santos 2006, Goerg 2007]; ATP + L-Glu + NH4+ -> ADP + phosphate + L-Gln (1 mol of enzyme can bind 5 M ATP) [Meister 1985]; Gln + hydroxylamine + ADP -> gamma-Glutamylhydroxamate + NH4+ + ? [Meister 1985]; ATP + glutamate + NH4+ -> ADP + phosphate + L-glutamine [Suarez 2002]; ATP + L-Glu + NH4+ => ADP + phosphate + L-Gln [Gebhardt 2007]; ATP + L-glutamate + NH3 -> ADP + phosphate + L-glutamine [Bidmon 2008, Hammer 2008, Lo 2008, Lehmann 2008, Matsumoto 2008]; ATP + L-glutamate + NH3 -> ADP + phosphate + L-glutamine (a two-step reaction with phosphorylation of L-glutamate by ATP to give gamma-glutamyl phosphate followed by addition of ammonia and release of phosphate resulting in L-glutamine, phopshate and ADP) [Berlicki 2008]; structure-activity relationship, overview [Berlicki 2008]
Cofactors in Rattus norvegicus: ATP [Eid 2008a, Bidmon 2008, Hammer 2008, Lo 2008, Lehmann 2008, Berlicki 2008, Matsumoto 2008]
Metals and ions in Rattus norvegicus: Mg2+ (required) [Rowe 1985]; Mg2+ (optimal ratio of MgCl2 to ATP is 2:1 at 1 mM ATP, inhibition at more than 20 mM excess of MgCl2 over ATP) [Rowe 1985]; Mn2+ (optimal concentration is 2 mM, 25% of the maximal activity relative to Mg2+ activation) [Rowe 1985]; Co2+ (at pH 7.2, Mg2+ is more effective than Co2+) [Meister 1985]; Mg2+ (at pH 7.2, Mg2+ is more effective than Mn2+) [Meister 1985]; Mn2+ (at pH 7.2, Mg2+ is more effective than Mn2+) [Meister 1985]; Li+ (50 mM LiCl increases activity) [Gebhardt 2007]; Mg2+ [Bidmon 2008, Lo 2008, Lehmann 2008, Berlicki 2008, Matsumoto 2008]; Mn2+ (required, optimum concentration around 0.5 mM) [Sun 2011]
Activators (+) in Rattus norvegicus: alpha-ketoglutarate (activates) [Meister 1985]; activity is not affected by ethanol [dos Santos 2006]; resveratrol (activity is increased by resveratrol at concentrations of 0.01 and 0.1 mM, 0.25 mM resveratrol does not affect activity) [dos Santos 2006]; epicatechin (0.03 mM completely prevents inactivation of glutamine synthetase by peroxynitrite) [Goerg 2007]; beta-catenin [Gebhardt 2007]; dexamethasone (rapid and marked increase in activity) [Gebhardt 2007]; Insulin [Gebhardt 2007]; trijodothyronine (only when cultures are simultaneously treated with growth hormone and dexamethasone) [Gebhardt 2007]
Inhibitors (-) in Rattus norvegicus: ADP [Rowe 1985]; Ala (D-Ala) [Rowe 1985]; Ca2+ (above 2 mM CaCl2, in presence of 20 mM MgCl2 and 10 mM ATP) [Rowe 1985]; Carbamoyl phosphate [Rowe 1985, Meister 1985]; D-Methionine sulfone [Rowe 1985]; diphosphate [Rowe 1985]; GDP [Rowe 1985]; L-methionine sulfone [Rowe 1985]; L-methionine sulfoximine (irreversible at high concentrations, competitive with L-Glu; S,R-sulfoximine and S-sulfoximine inhibit, R-sulfoximine is ineffective) [Rowe 1985]; Mg2+ (inhibition at more than 20 mM excess of MgCl2 over ATP) [Rowe 1985]; Mn2+ (above 2 mM MnCl2, in presence of 20 mM MgCl2 and 10 mM ATP) [Rowe 1985]; phosphate [Rowe 1985]; Ala [Meister 1985]; Gly [Meister 1985]; L-methionine sulfoximine [Meister 1985]; Ser [Meister 1985]; peroxynitrite (0.005 mM, inactivation of the enzyme) [Goerg 2007]; glucagon (slightly decreases enzyme activity) [Gebhardt 2007]; methionine sulfoximine (irreversible inhibition up to 97% in vivo after longterm treatment over 3 h by Intracranial infusion) [Eid 2008a]; L-methionine-sulfoximine [Bidmon 2008]; ATP (ATP treatment decreases glutamine synthetase activities and protein expression) [Lo 2008]; 3'-O-(4-benzoylbenzoyl)-ATP suppresses the enzyme expression. Removal of extracellular Ca2+ and inhibition of protein kinase C restores the ATP-decreased enzyme expression but fails to restore the P2X7-decreased L-glutamate uptake [Lo 2008]; P2X7 receptor (stimulation of P2X7 receptors for 2 h inhibits both activity and protein expression of glutamine synthetase, periodate-oxidized 2',3'-dialdehyde ATP abolishes the inhibition) [Lo 2008]; inhibitory effects of endothelins on the expression of glutamine synthetase, cultured cortical astrocytes maintained with endothelins show an almost complete loss of glutamine synthetase, this coordinated inhibition of astroglial glutamate uptake and turnover, e.g. by ET-1, dissociates when extracellular glutamate concentrations increase, overview [Lehmann 2008]; (1,4-diamino-4-oxobutyl)phosphonic acid [Berlicki 2008]; (1-amino-4-methoxy-4-oxobutyl)phosphonic acid [Berlicki 2008]; (3,4-diamino-4-oxobutyl)methylphosphinic acid [Berlicki 2008]; (3-amino-4-methoxy-4-oxobutyl)methylphosphinic acid [Berlicki 2008]; 4-amino-4-phosphonobutanoic acid [Berlicki 2008]; 4-amino-4-phosphonopentanoic acid [Berlicki 2008]; 4-amino-4-[hydroxy(methyl)phosphoryl]butanoic acid [Berlicki 2008]; 4-amino-4-[hydroxy(methyl)phosphoryl]pentanoic acid [Berlicki 2008]; 4-phosphonoisovaline [Berlicki 2008]
Inhibitors (-) in Rattus norvegicus: 4-[hydroxy(methyl)phosphoryl]isovaline [Berlicki 2008]; structure-activity relationships and inhibitor design, overview [Berlicki 2008]; Phosphinothricin (isolated from Streptomyces viridochromogenes) [Berlicki 2008]; Ni2+ (higher affinity for nickel than for the regular co-factor manganese. Upon binding, nickel interferes with the manganese-catalyzed enzymatic activity of recombinant GLUL protein. GLUL activity in testes of animals exposed to nickel sulfate is reduced) [Sun 2011]
Ki in Rattus norvegicus: 0.056 mM for 4-[hydroxy(methyl)phosphoryl]isovaline [Berlicki 2008]; 0.32 mM for Phosphinothricin [Berlicki 2008]; 0.79 mM for 4-amino-4-[hydroxy(methyl)phosphoryl]butanoic acid [Berlicki 2008]; 1.3 mM for 4-amino-4-phosphonobutanoic acid [Berlicki 2008]; 2.1 mM for (1-amino-4-methoxy-4-oxobutyl)phosphonic acid [Berlicki 2008]; 5.5 mM for (1,4-diamino-4-oxobutyl)phosphonic acid [Berlicki 2008]; 6.2 mM for (3,4-diamino-4-oxobutyl)methylphosphinic acid [Berlicki 2008]; 6.3 mM for 4-phosphonoisovaline [Berlicki 2008]; 8.7 mM for (3-amino-4-methoxy-4-oxobutyl)methylphosphinic acid [Berlicki 2008]; 9.5 mM for 4-amino-4-[hydroxy(methyl)phosphoryl]pentanoic acid [Berlicki 2008]; 16 mM for 4-amino-4-phosphonopentanoic acid [Berlicki 2008]
IC50 in Rattus norvegicus: 0.2 mM for Ni2+ (pH 6.2, 37°C) [Sun 2011]
KM in Rattus norvegicus: 2.5 mM for ATP (L-Glu, Mg2+-stimulated) [Meister 1985]
Specific activity in Rattus norvegicus: 1.1 µmol/min/mg [Rowe 1985]; 8.93 µmol/min/mg [Meister 1985]
Source tissue in Rattus norvegicus: brain [Rowe 1985, Meister 1985, Eid 2008a, Hammer 2008]; kidney [Rowe 1985]; liver [Rowe 1985, Meister 1985, Muriana 1993, Goerg 2007, Gebhardt 2007, Berlicki 2008]; muscle [Rowe 1985]; spleen [Meister 1985]; brain (located mainly in astrocytes) [Suarez 2002]; C6 glioma cell [dos Santos 2006]; glioma cell [dos Santos 2006]; brain cortex [Goerg 2007]; hepatocyte [Gebhardt 2007]; hepatoma cell [Gebhardt 2007]; hippocampus [Eid 2008a, Bidmon 2008]; astrocyte (astrocyte-specific glutamine synthetase) [Bidmon 2008]; cerebral cortex [Bidmon 2008]; enzyme immunohistochemic analysis, overview [Bidmon 2008]; astrocyte [Hammer 2008, Matsumoto 2008]; glial cell (quantitative analysis of enzyme content at different epileptic stages compared to control rats, overview) [Hammer 2008]; hippocampus (quantitative analysis of enzyme content at different epileptic stages compared to control rats, overview) [Hammer 2008]; astrocyte (primary) [Lo 2008]; RBA-2 cell (a rat brain-derived type-2 astrocyte cell line) [Lo 2008]; astrocyte (cultured cortical astrocytes maintained with endothelins show an almost complete loss of glutamine synthetase) [Lehmann 2008]; astroglial cell [Lehmann 2008]; brain (cerebral cortex) [Lehmann 2008]; neuron [Lehmann 2008]; glial cell [Matsumoto 2008]; oligodendrocyte [Matsumoto 2008]; spinal cord (and hemicord) [Matsumoto 2008]; brain (no significant changes in the enzyme activity between morphine-treated and control samples) [Bodzon-Kulakowska 2010]; cerebellar cortex (no significant changes in the enzyme activity between morphine-treated and control samples) [Bodzon-Kulakowska 2010]; hippocampus (no significant changes in the enzyme activity between morphine-treated and control samples) [Bodzon-Kulakowska 2010]; spinal cord (no significant changes in the enzyme activity between morphine-treated and control samples) [Bodzon-Kulakowska 2010]; striatum (no significant changes in the enzyme activity between morphine-treated and control samples) [Bodzon-Kulakowska 2010]; testis (predominantly in interstitial cell) [Sun 2011]
Post-translational modification in Rattus norvegicus: phosphoprotein [Gebhardt 2007]; ubiquitinylation [Gebhardt 2007]
Subunits in Rattus norvegicus: x * 44000, SDS-PAGE [Meister 1985]; homooctamer (8 * 44000, SDS-PAGE) [Gebhardt 2007]; decamer [Berlicki 2008]; x * 42000, SDS-PAGE [Sun 2011]
Molecular weight in Rattus norvegicus: 44000 Da (x * 44000, SDS-PAGE) [Meister 1985]; 44000 Da (8 * 44000, SDS-PAGE) [Gebhardt 2007]; 42000 Da (x * 42000, SDS-PAGE) [Sun 2011]
pH optimum in Rattus norvegicus: 7.2 [Rowe 1985]; optimum varies from about pH 4.8 to 8.5 depending upon the nature and concentration of the divalent cation present [Meister 1985]; 6.8 (assay at) [Bidmon 2008]; 6.5 (assay at) [Lo 2008]; 7.4 (assay at) [Matsumoto 2008]
Temperature optimum in Rattus norvegicus: 37 °C (assay at) [Bidmon 2008, Lo 2008]; 37 °C (asay at) [Matsumoto 2008]
Oxidation stability in Rattus norvegicus: inactivation upon incubation with NADH and benzyl viologen under aerobic conditions, or under anaerobic conditions, with NADH, benzyl viologen, and hydrogen peroxide [Muriana 1993]
Application in Rattus norvegicus: medicine (in brain, no significant changes in the enzyme activity between morphine-treated and control samples) [Bodzon-Kulakowska 2010]
Names used in Rattus norvegicus: Glutamine synthetase [Goerg 2007, Gebhardt 2007, Eid 2008a, Bidmon 2008, Hammer 2008, Lo 2008, Lehmann 2008, Berlicki 2008, Matsumoto 2008]; GLUL [Sun 2011]

Protein in Arabidopsis thaliana: GLN1-1 (Q56WN1), GLN1-4 (Q9FMD9), GLN1-3 (Q9LVI8) (isoenzyme GLN1,2; GLN1-1 (Q56WN1): isoenzyme GLN1,1; GLN1-4 (Q9FMD9): isoenzyme GLN1,4; GLN1-3 (Q9LVI8): isoenzyme GLN1,3) [Ishiyama 2004a]; studied in [Taira 2004]; GLN1-3 (Q9LVI8) (isoenzyme GLN1,4; GLN1-3 (Q9LVI8): isoenzyme GLN1,3) [Ishiyama 2005]; GLN2 (Q43127) (cv. Columbia) [Schildhauer 2008]; GLN1-1 (Q56WN1), GLN1-2 (Q8LCE1) [Guan 2015]; GLN2 (Q43127), GLN1-1 (Q56WN1) [Guan 2016]
Natural substrates and products in Arabidopsis thaliana: ATP + L-glutamate + NH4+ -> ADP + phosphate + L-glutamine (glutamine synthetase is a key enzyme in nitrogen assimilation) [Ishiyama 2004a]; ATP + L-glutamate + NH4+ -> ADP + phosphate + L-glutamine (glutamine synthetase is a key enzyme in nitrogen assimilation. Isoenzyme GLN1,1 accumulates in the surface layers of root during nitrogen limitation) [Ishiyama 2004a]; ATP + L-glutamate + NH4+ -> ADP + phosphate + L-glutamine (the GLN2 gene product functions in both leaf mitochondria and chloroplasts to faciliate ammonium recovery during photorespiration) [Taira 2004]; ATP + L-glutamate + NH3 -> ADP + phosphate + L-glutamine (senescence-specific downregulation of plastidic glutamine synthetase, this is retarded by fertilisation of plants with nitrate or ammonium, but not urea, at the onset of leaf senescence, overview) [Schildhauer 2008]; ATP + L-glutamate + NH3 -> ADP + phosphate + L-glutamine [Guan 2015, Guan 2016]
Substrates and products in Arabidopsis thaliana: ATP + L-glutamate + NH4+ -> ADP + phosphate + L-glutamine [Taira 2004]; ATP + L-Glu + NH4+ -> ADP + phosphate + L-Gln [Ishiyama 2005]; ATP + L-glutamate + NH3 -> ADP + phosphate + L-glutamine [Schildhauer 2008]
Cofactors in Arabidopsis thaliana: ATP [Schildhauer 2008, Guan 2015, Guan 2016]
Metals and ions in Arabidopsis thaliana: Mg2+ [Schildhauer 2008]; Mg2+ (required) [Guan 2015, Guan 2016]
Inhibitors (-) in Arabidopsis thaliana: glutamate (at high concentrations, isoenzyme GLN1,3) [Ishiyama 2004a]
KM in Arabidopsis thaliana: 0.01 mM for NH4+ (pH 7.8, 30°C, below, isoenzyme GLN1,1) [Ishiyama 2004a]; 0.3 mM for ATP (pH 7.8, 30°C, isoenzyme GLN1,1) [Ishiyama 2004a]; 0.56 mM for ATP (pH 7.8, 30°C, isoenzyme GLN1,4) [Ishiyama 2004a]; 0.58 mM for NH4+ (pH 7.8, 30°C, below, isoenzyme GLN1,4) [Ishiyama 2004a]; 0.6 mM for L-glutamate (pH 7.8, 30°C, isoenzyme GLN1,4) [Ishiyama 2004a]; 0.85 mM for ATP (pH 7.8, 30°C, isoenzyme GLN1,3) [Ishiyama 2004a]; 1.1 mM for L-glutamate (pH 7.8, 30°C, isoenzyme GLN1,1) [Ishiyama 2004a]; 1.1 mM for ATP (pH 7.8, 30°C, isoenzyme GLN1,2) [Ishiyama 2004a]; 1.21 mM for NH4+ (pH 7.8, 30°C, below, isoenzyme GLN1,3) [Ishiyama 2004a]; 2.45 mM for NH4+ (pH 7.8, 30°C, below, isoenzyme GLN1,2) [Ishiyama 2004a]; 3.8 mM for L-glutamate (pH 7.8, 30°C, isoenzyme GLN1,2) [Ishiyama 2004a]; 3.9 mM for L-glutamate (pH 7.8, 30°C, isoenzyme GLN1,3) [Ishiyama 2004a]; 0.119 mM for NH4+ (mutant A174S of isoenzyme GLN1,4) [Ishiyama 2005]; 0.12 mM for NH4+ (isoenzyme GLN1,4) [Ishiyama 2005]; 0.334 mM for NH4+ (mutant A174S of isoenzyme GLN1,3) [Ishiyama 2005]; 0.45 mM for NH4+ (mutant K49Q of isoenzyme GLN1,3) [Ishiyama 2005]; 0.453 mM for NH4+ (mutant K49Q of isoenzyme GLN1,4) [Ishiyama 2005]; 0.456 mM for NH4+ (mutant K49Q/A174S of isoenzyme GLN1,3) [Ishiyama 2005]; 0.67 mM for L-Glu (isoenzyme GLN1,4) [Ishiyama 2005]; 0.736 mM for NH4+ (mutant K49Q/A174S of isoenzyme GLN1,4) [Ishiyama 2005]; 0.83 mM for L-Glu (mutant A174S of isoenzyme GLN1,4) [Ishiyama 2005]; 1.14 mM for L-Glu (mutant K49Q of isoenzyme GLN1,4) [Ishiyama 2005]; 1.33 mM for NH4+ (isoenzyme GLN1,3) [Ishiyama 2005]; 1.43 mM for L-Glu (mutant K49Q/A174S of isoenzyme GLN1,4) [Ishiyama 2005]; 2.4 mM for L-Glu (mutant K49Q/A174S of isoenzyme GLN1,3) [Ishiyama 2005]; 3.2 mM for L-Glu (mutant A174S of isoenzyme GLN1,3) [Ishiyama 2005]; 3.2 mM for L-Glu (mutant K49Q of isoenzyme GLN1,3) [Ishiyama 2005]; 4.17 mM for L-Glu (isoenzyme GLN1,3) [Ishiyama 2005]
kcat in Arabidopsis thaliana: 2.16 s-1 for NH4+ (mutant A174S of isoenzyme GLN1,4) [Ishiyama 2005]; 2.29 s-1 for L-Glu (mutant A174S of isoenzyme GLN1,4) [Ishiyama 2005]; 2.81 s-1 for NH4+ (mutant K49Q/A174S of isoenzyme GLN1,4) [Ishiyama 2005]; 2.96 s-1 for NH4+ (isoenzyme GLN1,4) [Ishiyama 2005]; 2.97 s-1 for L-Glu (mutant K49Q/A174S of isoenzyme GLN1,4) [Ishiyama 2005]; 4.18 s-1 for L-Glu (isoenzyme GLN1,4) [Ishiyama 2005]; 4.96 s-1 for L-Glu (mutant K49Q of isoenzyme GLN1,4) [Ishiyama 2005]; 5.33 s-1 for NH4+ (mutant K49Q of isoenzyme GLN1,4) [Ishiyama 2005]; 6.19 s-1 for NH4+ (mutant A174S of isoenzyme GLN1,3) [Ishiyama 2005]; 6.59 s-1 for L-Glu (mutant K49Q of isoenzyme GLN1,3) [Ishiyama 2005]; 6.83 s-1 for NH4+ (mutant K49Q/A174S of isoenzyme GLN1,3) [Ishiyama 2005]; 7.02 s-1 for L-Glu (isoenzyme GLN1,3) [Ishiyama 2005]; 7.1 s-1 for NH4+ (isoenzyme GLN1,3) [Ishiyama 2005]; 7.23 s-1 for NH4+ (mutant K49Q of isoenzyme GLN1,3) [Ishiyama 2005]; 7.97 s-1 for L-Glu (mutant A174S of isoenzyme GLN1,3) [Ishiyama 2005]; 8.08 s-1 for L-Glu (mutant K49Q/A174S of isoenzyme GLN1,3) [Ishiyama 2005]
Function in Arabidopsis thaliana: malfunction (a gln1-1:gln1-2 double mutant shows impairment of seed germination and seedling establishment, phenotype, overview) [Guan 2015]; malfunction (enzyme mutants, single mutant gln1-2 and gln1-1:gln1-2 double mutant, show impairment of seed germination and seedling establishment. The negative effect of Gln1-2 deficiency, causing slower seedling development in the mutants, is associated with reduced N remobilization from the cotyledons and can be fully alleviated by exogenous N supply. Phenotypes, overview) [Guan 2015]; physiological function (specific roles of the individual GS1 isogenes with respect to nitrogen remobilization, early seedling vigour, and final seed productivity. Isozyme Gln1-2 plays an important role in N remobilization for both seedling establishment and seed production in Arabidopsis thaliana) [Guan 2015]; physiological function (specific roles of the individual GS1 isogenes with respect to nitrogen remobilization, early seedling vigour, and final seed productivity. Isozymes Gln1-1 and Gln1-2 play specific roles in seed germination and seedling establishment in Arabidopsis thaliana) [Guan 2015]; evolution (two GS isoforms are encoded in the genome of higher plants: the cytosolic Gln synthetase isoform (GS1) and the chloroplastic Gln synthetase isoform (GS2). GS2 is encoded by a single gene (Gln-2), whereas GS1 is encoded by a multigene family, suggesting a complex role of GS1 with respect to plant N assimilation) [Guan 2016]; physiological function (Gln synthetase catalyzes the assimilation of ammonium into Gln and constitutes as such a central component of the N assimilatory pathway in plants. GS2 is the predominant GS isoform in leaves of vegetatively growing plants. In shoots, both GS1 and GS2 contribute to ammonium assimilation into Gln) [Guan 2016]; physiological function (Gln synthetase catalyzes the assimilation of ammonium into Gln and constitutes as such a central component of the N assimilatory pathway in plants. In shoots, both GS1 and GS2 contribute to ammonium assimilation into Gln) [Guan 2016]; physiological function (Gln synthetase catalyzes the assimilation of ammonium into Gln and constitutes as such a central component of the N assimilatory pathway in plants. In shoots, both GS1 and GS2 contribute to ammonium assimilation into Gln. Isozyme Gln-1;2 is essential for ammonium assimilation and amino acid synthesis. Gln-1;2 is the main isozyme contributing to shoot GS1 activity in vegetative growth stages and can be up-regulated to relieve ammonium toxicity) [Guan 2016]
Expression in Arabidopsis thaliana: down-regulated (the expression of the high-affinity low-capacity isoform Gln-1;1 is reduced under high ammonium treatment conditions) [Guan 2016]; Gln-1;4 isogene expression is very low under all conditions, the isogene expression is induced at high ammonium condition in roots [Guan 2016]; Gln-1;5 isogene expression is very low under all conditions [Guan 2016]; Gln2 isozyme expression is induced at high ammonium condition. The expression of GS2 isozyme is reduced in a double mutant gln1;1:gln1;2, especially under high ammonium condition [Guan 2016]; the expression of Gln-1;3 does not respond to ammonium treatment and is only poorly affected by mutation of isogene gln1;2 and double mutation gln1;1-gln1;2 [Guan 2016]; up-regulated (high ammonium treatment enhances the expression of the GS1 isogene Gln-1;2 encoding a low-affinity high-capacity GS1 protein in Arabidopsis thaliana shoots) [Guan 2016]
Localisation in Arabidopsis thaliana: cytosol [Ishiyama 2004a, Guan 2015, Guan 2016]; chloroplast (the GLN2 gene product functions in both leaf mitochondria and chloroplasts to faciliate ammonium recovery during photorespiration) [Taira 2004]; mitochondrion (the GLN2 gene product functions in both leaf mitochondria and chloroplasts to faciliate ammonium recovery during photorespiration) [Taira 2004]; chloroplast [Schildhauer 2008, Guan 2016]
Source tissue in Arabidopsis thaliana: leaf (isoenzyme GLN1,1) [Ishiyama 2004a]; leaf (isoenzyme GLN1,2) [Ishiyama 2004a]; leaf (isoenzyme GLN1,3) [Ishiyama 2004a]; expressed in nitrogen-starved plants, but 10fold less abundant than isoenzyme GLN1,1 [Ishiyama 2004a]; root (isoenzyme GLN1,1 accumulates in the surface layers of root during nitrogen limitation) [Ishiyama 2004a]; leaf [Taira 2004, Guan 2016]; leaf (flag and foliar leaves, isozyme GS2 expression levels in response to nitrate and ammonium levels, overview) [Schildhauer 2008]; cotyledon [Guan 2015]; leaf (rosette leaves) [Guan 2015]; isozyme Gln1-2 localizes to the vascular cells of roots, petals, and stamens [Guan 2015]; isozymes Gln1-1 and Gln1-2 are expressed in different cell types in Arabidopsis thaliana [Guan 2015]; petal [Guan 2015]; root [Guan 2015, Guan 2016]; stamen [Guan 2015]; leaf (expression of GFP driven by the Gln-1;2 promoter occurs in both developed and developing new leaves of plants in the vegetative growth stage. Bright GFP signals are detected in mesophyll cells within the margins of developed leaves. Fluorescence is also recorded in the cells of vascular bundles along the veins in developed leaves. In the developing new leaves, fluorescence is weak and signals are confined to the trichomes) [Guan 2016]; Gln-1;4 isogene expression is very low [Guan 2016]; Gln-1;5 isogene expression is very low [Guan 2016]; Gln2 expression is high in shoots, but low in roots [Guan 2016]; shoot [Guan 2016]
Variants in Arabidopsis thaliana: A174S (isoenzyme GLN1,3, 3.6fold increase in ratio of turnover-number to KM-value for NH4+) [Ishiyama 2005]; K49Q (isoenzyme GLN1,3, 3fold increase in ratio of turnover-number to KM-value for NH4+) [Ishiyama 2005]; K49Q/A174S (isoenzyme GLN1,3, 2.8fold increase in ratio of turnover-number to KM-value for NH4+) [Ishiyama 2005]; Q49K (isoenzyme GLN1,4, 2.2fold decrease in ratio of turnover-number to KM-value for NH4+) [Ishiyama 2005]; Q49K/S174A (isoenzyme GLN1,4, 6.8fold increase in ratio of turnover-number to KM-value for NH4+) [Ishiyama 2005]; S174A (isoenzyme GLN1,4, 1.3fold increase in ratio of turnover-number to KM-value for NH4+) [Ishiyama 2005]; generation of a double knockout mutant gln1-1:gln1-2 [Guan 2015]; generation of a single knockout mutant gln1-2 and a double knockout mutant gln1-1:gln1-2 [Guan 2015]; the phenotype of the single mutant gln1;1 is similar to the wild-type, while the double mutant gln1;1:gln1;2 shows a growth that is significantly impaired irrespective of N regime [Guan 2016]; the phenotype of the single mutant gln1;2 and double mutant gln1;1:gln1;2 shows a growth that is significantly impaired irrespective of N regime. The GS1 enzyme activity is significantly reduced in both gln1;2 and gln1;1:gln1;2. Along with this, the ammonium content increases while that of Gln decreases [Guan 2016]
Subunits in Arabidopsis thaliana: x * 40000, about, sequence calculation [Guan 2015]
Cloning in Arabidopsis thaliana: expression of isoenzyme GLN1,1 in Escherichia coli [Ishiyama 2004a]; expression of isoenzyme GLN1,2 in Escherichia coli [Ishiyama 2004a]; expression of isoenzyme GLN1,3 in Escherichia coli [Ishiyama 2004a]; expression of isoenzyme GLN1,4 in Escherichia coli [Ishiyama 2004a]; stably transgenic Arabidopsis thaliana ecotype Columbia plants expressing a p35S::GLN2::green fluorescent protein chimeric reporter were constructed. A 41-kD chimeric GLN2::GFP protein is present in both leaf mitochondria and chloroplasts of these stably transgenic plants [Taira 2004]; quantitative RT-PCR expression analysis [Schildhauer 2008]; gene gln1;1, GS1 isogene Gln-1;2 encodes a high-affinity low-capacity GS1 protein, quantitative RT-PCR expression analysis [Guan 2016]; gene gln1;2, GS1 isogene Gln-1;2 encodes a low-affinity high-capacity GS1 protein, quantitative RT-PCR expression analysis, recombinant expression of GFP-tagged isogene gln1;2 in leaves of Arabidopsis thaliana [Guan 2016]; gene gln1;3, quantitative RT-PCR expression analysis [Guan 2016]; gene gln1;4, quantitative RT-PCR expression analysis [Guan 2016]; gene gln1;5, quantitative RT-PCR expression analysis [Guan 2016]; gene gln2, quantitative RT-PCR expression analysis [Guan 2016]
Purification in Arabidopsis thaliana: recombinant isoenzyme GLN1,1 [Ishiyama 2004a]; recombinant isoenzyme GLN1,2 [Ishiyama 2004a]; recombinant isoenzyme GLN1,3 [Ishiyama 2004a]; recombinant isoenzyme GLN1,4 [Ishiyama 2004a]; partial [Taira 2004]; from leaves, separation of GS1 and GS2 proteins by ion exchange chromatography [Guan 2016]
Names used in Arabidopsis thaliana: GLN1,1 [Ishiyama 2004a]; GLN1,2 [Ishiyama 2004a]; GLN1,3 [Ishiyama 2004a, Ishiyama 2005]; GLN1,4 [Ishiyama 2004a, Ishiyama 2005]; GLN2 [Taira 2004, Guan 2016]; Glutamine synthetase [Schildhauer 2008]; GLN1-1 [Guan 2015]; GLN1-2 [Guan 2015]; Gln synthetase [Guan 2016]; Gln1;1 [Guan 2016]; Gln1;2 [Guan 2016]; Gln1;3 [Guan 2016]; Gln1;4 [Guan 2016]; Gln1;5 [Guan 2016]; GS1 [Guan 2016]; GS12 [Guan 2016]

References:
[Rowe 1985] Rowe, W.B. Glutamine synthetase from muscle (1985), Methods Enzymol., 113, 199-212.
[Meister 1985] Meister, A. Glutamine synthetase from mammalian tissues (1985), Methods Enzymol., 113, 185-199.
[Muriana 1993] Muriana, F.J.; Relimpio, A.M. Benzyl viologen inactivation of rat liver glutamine synthetase (1993), J. Biochem., 113, 738-741.
[Kimura 1992] Kimura, K.; Sugano, S. Inactivation of Bacillus subtilis glutamine synthetase by metal-catalyzed oxidation (1992), J. Biochem., 112, 828-833.
[Kimura 1991] Kimura, K.; Sugano, S.; Funae, A.; Nakano, Y. Characterization of Bacillus subtilis glutamine synthetase by limited proteolysis (1991), J. Biochem., 110, 526-531.
[Suarez 2002] Suarez, I.; Bodega, G.; Fernandez, B. Glutamine synthetase in brain: effect of ammonia (2002), Neurochem. Int., 41, 123-142.
[Ishiyama 2004a] Ishiyama, K.; Inoue, E.; Watanabe-Takahashi, A.; Obara, M.; Yamaya, T.; Takahashi, H. Kinetic properties and ammonium-dependent regulation of cytosolic isoenzymes of glutamine synthetase in Arabidopsis (2004), J. Biol. Chem., 279, 16598-16605.
[Taira 2004] Taira, M.; Valtersson, U.; Burkhardt, B.; Ludwig, R.A. Arabidopsis thaliana GLN2-encoded glutamine synthetase is dual targeted to leaf mitochondria and chloroplasts (2004), Plant Cell, 16, 2048-2058.
[Ishiyama 2005] Ishiyama, K.; Inoue, E.; Yamaya, T.; Takahashi, H. Gln-49 and Ser-174 residues play critical roles in determining the catalytic efficiencies of plant glutamine synthetase (2005), Plant Cell Physiol., 47, 299-303.
[dos Santos 2006] dos Santos, A.Q.; Nardin, P.; Funchal, C.; de Almeida, L.M.; Jacques-Silva, M.C.; Wofchuk, S.T.; Goncalves, C.A.; Gottfried, C. Resveratrol increases glutamate uptake and glutamine synthetase activity in C6 glioma cells (2006), Arch. Biochem. Biophys., 453, 161-167.
[Goerg 2007] Goerg, B.; Qvartskhava, N.; Voss, P.; Grune, T.; Haeussinger, D.; Schliess, F. Reversible inhibition of mammalian glutamine synthetase by tyrosine nitration (2007), FEBS Lett., 581, 84-90.
[Gebhardt 2007] Gebhardt, R.; Baldysiak-Figiel, A.; Kruegel, V.; Ueberham, E.; Gaunitz, F. Hepatocellular expression of glutamine synthetase: an indicator of morphogen actions as master regulators of zonation in adult liver (2007), Prog. Histochem. Cytochem., 41, 201-266.
[Hong 2008] Hong, N.N.; Yang, G.; Li, J.; Zhang, Y.P.; Li, J.L. Rapid determination of L-glutamine using engineered Escherichia coli overexpressing glutamine synthetase (2008), Appl. Biochem. Biotechnol., 158, 398-407.
[Eid 2008a] Eid, T.; Ghosh, A.; Wang, Y.; Beckstroem, H.; Zaveri, H.P.; Lee, T.S.; Lai, J.C.; Malthankar-Phatak, G.H.; de Lanerolle, N.C. Recurrent seizures and brain pathology after inhibition of glutamine synthetase in the hippocampus in rats (2008), Brain, 131, 2061-2070.
[Bidmon 2008] Bidmon, H.J.; Goerg, B.; Palomero-Gallagher, N.; Schleicher, A.; Haeussinger, D.; Speckmann, E.J.; Zilles, K. Glutamine synthetase becomes nitrated and its activity is reduced during repetitive seizure activity in the pentylentetrazole model of epilepsy (2008), Epilepsia, 49, 1733-1748.
[Hammer 2008] Hammer, J.; Alvestad, S.; Osen, K.K.; Skare, ?.; Sonnewald, U.; Ottersen, O.P. Expression of glutamine synthetase and glutamate dehydrogenase in the latent phase and chronic phase in the kainate model of temporal lobe epilepsy (2008), Glia, 56, 856-868.
[Lo 2008] Lo, J.; Huang, W.; Chou, Y.; Tseng, C.; Lee, W.; Sun, S.H. Activation of P2X7 receptors decreases glutamate uptake and glutamine synthetase activity in RBA-2 astrocytes via distinct mechanisms (2008), J. Neurochem., 105, 151-164.
[Lehmann 2008] Lehmann, C.; Eisner, F.; Engele, J. Role of endothelins as mediators of injury-induced alterations of glial glutamate turnover (2008), J. Neurosci. Res., 86, 660-667.
[Berlicki 2008] Berlicki, L. Inhibitors of glutamine synthetase and their potential application in medicine (2008), Mini Rev. Med. Chem., 8, 869-878.
[Sonenshein 2008] Sonenshein, A.L. Control of nitrogen metabolism by Bacillus subtilis glutamine synthetase (2008), Mol. Microbiol., 68, 242-245.
[Wray 2008] Wray, L.V.; Fisher, S.H. Bacillus subtilis GlnR contains an autoinhibitory C-terminal domain required for the interaction with glutamine synthetase (2008), Mol. Microbiol., 68, 277-285.
[Schildhauer 2008] Schildhauer, J.; Wiedemuth, K.; Humbeck, K. Supply of nitrogen can reverse senescence processes and affect expression of genes coding for plastidic glutamine synthetase and lysine-ketoglutarate reductase/saccharopine dehydrogenase (2008), Plant Biol., 10 Suppl 1, 76-84.
[Fisher 2008] Fisher, S.H.; Wray, L.V. Bacillus subtilis glutamine synthetase regulates its own synthesis by acting as a chaperone to stabilize GlnR-DNA complexes (2008), Proc. Natl. Acad. Sci. USA, 105, 1014-1019.
[Matsumoto 2008] Matsumoto, M.; Ichikawa, T.; Young, W.; Kodama, N. Glutamine synthetase protects the spinal cord against hypoxia-induced and GABA(A) receptor-activated axonal depressions (2008), Surg. Neurol., 70, 122-8.
[Bodzon-Kulakowska 2010] Bodzon-Kulakowska, A.; Suder, P.; Drabik, A.; Kotlinska, J.H.; Silberring, J. Constant activity of glutamine synthetase after morphine administration versus proteomic results (2010), Anal. Bioanal. Chem., 398, 2939-2942.
[Sun 2011] Sun, Y.; Ou, Y.; Cheng, M.; Ruan, Y.; van der Hoorn, F.A. Binding of nickel to testicular glutamate-ammonia ligase inhibits its enzymatic activity (2011), Mol. Reprod. Dev., 78, 104-115.
[Wang 2011] Wang, Q.; Min, C.; Yan, T.; Pu, H.; Xin, Y.; Zhang, S.; Luo, L.; Yin, Z. Production of glutamine synthetase in Escherichia coli using SUMO fusion partner and application to L-glutamine synthesis (2011), World J. Microbiol. Biotechnol., 27, 2603-2610.
[Murray 2013] Murray, D.S.; Chinnam, N.; Tonthat, N.K.; Whitfill, T.; Wray, L.V.; Fisher, S.H.; Schumacher, M.A. Structures of the Bacillus subtilis glutamine synthetase dodecamer reveal large intersubunit catalytic conformational changes linked to a unique feedback inhibition mechanism (2013), J. Biol. Chem., 288, 35801-35811.
[Guan 2015] Guan, M.; M?ller, I.S.; Schjoerring, J.K. Two cytosolic glutamine synthetase isoforms play specific roles for seed germination and seed yield structure in Arabidopsis (2015), J. Exp. Bot., 66, 203-212 .
[Guan 2016] Guan, M.; de Bang, T.C.; Pedersen, C.; Schjoerring, J.K. Cytosolic glutamine synthetase Gln1;2 is the main isozyme contributing to GS1 activity and can be up-regulated to relieve ammonium toxicity (2016), Plant Physiol., 171, 1921-1933 .